Caption: Pathophysiology of “Metabolic NAFLD”, which causes and consequences resemble those of the insulin resistance/metabolic syndrome (MetS). Overeating and physical inactivity predispose to both conditions. Excess glucose, fructose and amino acids are converted to triglyceride (TG) in the liver via de novo lipogenesis (DNL), which pathway is increased in NAFLD []. Alterations in gut microbiota in obesity increase gut permeability to bacterial components such as lipopolysaccharide (LPS), which may contribute to inflammation in both adipose tissue and the liver []. Overeating leads to adipose tissue expansion, hypoxia, increased fibrosis and cell death. Dead adipocytes are surrounded by macrophages, which produce cytokines such as tumor-necrosis alpha and chemokines such as monocyte chemoattractant protein-1. This impairs the ability of insulin to inhibit lipolysis i.e., inhibit release of free fatty acids (FFA) and leads to deficiency of the insulin-sensitizing cytokine adiponectin. The latter two changes promote synthesis of intrahepatocellular TG. The ability of insulin to suppress glucose and VLDL production is impaired resulting in mild hyperglycemia and hyperinsulinemia, hypertriglyceridemia (TG↑) and a low HDL cholesterol concentration (HDL chol↓). The fatty liver also overproduces many other factors such as the liver enzymes alanine aminotransferase (ALT), aspartate aminotransferase (AST) and gamma-glutamyltransferase (GGT), C-reactive protein (CRP) and coagulation factors [].
Paper: Nutritional Modulation of Non-Alcoholic Fatty Liver Disease and Insulin Resistance. Hannele Yki-Järvinen. Nutrients. 2015 Nov;7(11):9127-9138. PMC4663582, F1
Pathway figure: Pathophysiology of “Metabolic NAFLD”, which causes and consequences resemble those of the insulin resistance/metabolic syndrome (MetS)
